Dopamine D2 Receptor Signaling Modulates Mutant Ataxin-1 S776 Phosphorylation and Aggregation.
Dopamine D2 Receptor Signaling Modulates Mutant Ataxin-1 S776 Phosphorylation and Aggregation. SM Hearst, et al. J Neurochem. ;114(3):706-716. PMC2921766, F8

D2R/S100B Signaling Pathway: D2R agonist or BRC activate G-protein-coupled inhibitory receptor, D2R, causing Gi proteins to bind and inhibit adenylate cyclase cAMP production, lowering PKA activity and decreasing S776 phosphorylation of PKA substrate ataxin-1, reducing inclusion bodies and neurodegeneration. FSK or other adenylate cyclase activator increases cAMP production and PKA activity, increasing S776 phosphorylation of PKA substrate ataxin-1, producing inclusion bodies and increasing neurodegeneration. H89 inhibits PKA S776 phosphorylation of ataxin-1. BRC could be potentially therapeutic by reducing mutant ataxin-1 S776 phosphorylation and reducing SCA1 neurodegeneration.

Text mining of the figure suggests these Homo sapiens genes: GNAT3, GNAI1, GNAZ, GNAT2, PRKAR2B, GNAO1, S100B, GNAI3, PRKAR1B, PRKAR2A, PRKACA, PRKAR1A, GNAT1, PRKACB, PRKACG, GNAI2
